# mmu-miR-882

Organism: Mus musculus
Source: miRTarBase
Content: experimentally tested microRNA to target interactions; genes are those of the organism named

Weak evidence from HITS-CLIP, PMID 19536157 (3):
- Lrrc10b (leucine rich repeat containing 10B)
- Ryr2 (ryanodine receptor 2, cardiac)
- Dkk1 (dickkopf WNT signaling pathway inhibitor 1)

Weak evidence from HITS-CLIP, PMID 21258322 (52):
- Dlc1 (deleted in liver cancer 1)
- Myo5a (myosin VA)
- Ppargc1a (peroxisome proliferative activated receptor, gamma, coactivator 1 alpha)
- Matcap1 (microtubule associated tyrosine carboxypeptidase 1)
- Rnf150 (ring finger protein 150)
- Rgs20 (regulator of G-protein signaling 20)
- Ap1s3 (adaptor-related protein complex AP-1, sigma 3)
- Agpat5 (1-acylglycerol-3-phosphate O-acyltransferase 5)
- 1700025G04Rik (RIKEN cDNA 1700025G04 gene)
- Kcnj10 (potassium inwardly-rectifying channel, subfamily J, member 10)
- Uqcc4 (ubiquinol-cytochrome c reductase complex assembly factor 4)
- Thada (thyroid adenoma associated)
- Adam11 (a disintegrin and metallopeptidase domain 11)
- Gal3st3 (galactose-3-O-sulfotransferase 3)
- Kctd12b (potassium channel tetramerisation domain containing 12b)
- T2 (brachyury 2)
- Nfat5 (nuclear factor of activated T cells 5)
- Tyw3 (tRNA-yW synthesizing protein 3 homolog (S. cerevisiae))
- Zfp248 (zinc finger protein 248)
- St8sia1 (ST8 alpha-N-acetyl-neuraminide alpha-2,8-sialyltransferase 1)
- 9330159F19Rik (RIKEN cDNA 9330159F19 gene)
- Cd200 (CD200 molecule)
- Kcnk3 (potassium channel, subfamily K, member 3)
- Acsm2 (acyl-CoA synthetase medium-chain family member 2)
- Fmo5 (flavin containing monooxygenase 5)
- Edem1 (ER degradation enhancer, mannosidase alpha-like 1)
- Fam171a1 (family with sequence similarity 171, member A1)
- Rorb (RAR-related orphan receptor beta)
- Ifi203 (interferon activated gene 203)
- Padi2 (peptidyl arginine deiminase, type II)
- Xpo7 (exportin 7)
- Prkcb (protein kinase C, beta)
- Gadl1 (glutamate decarboxylase-like 1)
- Oxtr (oxytocin receptor)
- Vav1 (vav guanine nucleotide exchange factor 1)
- Borcs7 (BLOC-1 related complex subunit 7)
- Nf2 (neurofibromin 2)
- Nhsl2 (NHS like 2)
- Lpar3 (lysophosphatidic acid receptor 3)
- Armc2 (armadillo repeat containing 2)
- Wdr37 (WD repeat domain 37)
- Setd7 (SET domain containing (lysine methyltransferase) 7)
- Atp2b2 (ATPase, Ca++ transporting, plasma membrane 2)
- Wfdc13 (WAP four-disulfide core domain 13)
- Fgf13 (fibroblast growth factor 13)
- Prrx1 (paired related homeobox 1)
- Tead1 (TEA domain family member 1)
- Ephb2 (Eph receptor B2)
- Mro (maestro)
- Samhd1 (SAM domain and HD domain, 1)
- Runx3 (runt related transcription factor 3)
- Fgf10 (fibroblast growth factor 10)

Weak evidence from HITS-CLIP, PMID 23142080 (2):
Ncbp3 Frem2

Weak evidence from HITS-CLIP, PMID 23597149 (5):
Ap3s2, Ark2c, Ddr2, Hoxc8, Rnf152

Weak evidence from HITS-CLIP, PMID 25083871 (11):
Psme3, Rab5b, 1600012H06Rik, Zdbf2, Nhlrc1, Cpeb3, Fam161b, Creld1, Cmtm6, Dusp7, Lyrm7
